Equation: oxidized [flavodoxin] + pyruvate + CoA + 2 H(+) = reduced [flavodoxin] + acetyl-CoA + CO2
Participants:
- oxidized [flavodoxin]: GENERIC:10623; reactive part FMN (CHEBI:58210)
- pyruvate: CHEBI:15361; formula C3H3O3, charge -1; SMILES CC(=O)C(=O)[O-]
- CoA [coenzyme A(4−)]: CHEBI:57287; formula C21H32N7O16P3S, charge -4; SMILES CC(C)(COP(=O)([O-])OP(=O)([O-])OC[C@H]1O[C@@H](n2cnc3c(N)ncnc32)[C@H](O)[C@@H]1OP(=O)([O-])[O-])[C@@H](O)C(=O)NCCC(=O)NCCS
- 2 x H(+) [hydron]: CHEBI:15378; formula H, charge 1; SMILES [H+]
- reduced [flavodoxin]: GENERIC:10622; reactive part FMNH2 (CHEBI:57618)
- acetyl-CoA [acetyl-CoA(4−)]: CHEBI:57288; formula C23H34N7O17P3S, charge -4; SMILES CC(=O)SCCNC(=O)CCNC(=O)[C@H](O)C(C)(C)COP(=O)([O-])OP(=O)([O-])OC[C@H]1O[C@@H](n2cnc3c(N)ncnc32)[C@H](O)[C@@H]1OP(=O)([O-])[O-]
- CO2 [carbon dioxide]: CHEBI:16526; formula CO2, charge 0; SMILES O=C=O
Reaction SMILES (left to right): CC1=C(C)C=C2C(=C1)/N=C1/C(=O)[N-]C(=O)N=C1N2C[C@H](O)[C@H](O)[C@H](O)COP(=O)([O-])[O-].CC(=O)C(=O)[O-].CC(C)(COP(=O)([O-])OP(=O)([O-])OC[C@H]1O[C@@H](N2C=NC3=C2N=CN=C3N)[C@H](O)[C@@H]1OP(=O)([O-])[O-])[C@@H](O)C(=O)NCCC(=O)NCCS.[H+].[H+]>>CC1=C(C)C=C2C(=C1)NC1=C(NC(=O)NC1=O)N2C[C@H](O)[C@H](O)[C@H](O)COP(=O)([O-])[O-].CC(=O)SCCNC(=O)CCNC(=O)[C@H](O)C(C)(C)COP(=O)([O-])OP(=O)([O-])OC[C@H]1O[C@@H](N2C=NC3=C2N=CN=C3N)[C@H](O)[C@@H]1OP(=O)([O-])[O-].O=C=O
Status: approved, chemically balanced.

Enzymes curated in Swiss-Prot (9 proteins, 9 organisms):
- Escherichia coli (strain K12): ydbK (P52647; experimental; PMID:7042345, PMID:24025246)
- Klebsiella pneumoniae: nifJ (P03833; physiological direction left-to-right; experimental; PMID:6352705)
- Anabaena variabilis: nifJ (P0C181; physiological direction left-to-right; by similarity)
- Enterobacter agglomerans (Erwinia herbicola) (Pantoea agglomerans): nifJ (P19543; physiological direction left-to-right; by similarity)
- Nostoc sp. (strain ATCC 29151 / PCC 7119) (Anabaena sp.): nifJ (Q9APC2; physiological direction left-to-right; by similarity)
- Nostoc sp. (strain PCC 7120 / SAG 25.82 / UTEX 2576): nifJ (Q06879; physiological direction left-to-right; by similarity)
- Rhodospirillum rubrum (strain ATCC 11170 / ATH 1.1.1 / DSM 467 / LMG 4362 / NCIMB 8255 / S1): nifJ (Q53046; physiological direction left-to-right; by similarity)
- Synechocystis sp. (strain ATCC 27184 / PCC 6803 / Kazusa): nifJ (P52965; by similarity)
- Trichormus variabilis (strain ATCC 29413 / PCC 7937) (Anabaena variabilis): nifJ (Q3M8N0; physiological direction left-to-right; by similarity)

Literature: PMID:24025246, PMID:6352705, PMID:7042345, PMID:9495749

Enzyme classification: EC 1.2.8.1, pyruvate synthase (flavodoxin)
Gene Ontology function: GO:0043873 pyruvate-flavodoxin oxidoreductase activity
Cross-references: EcoCyc PYFLAVOXRE-RXN; MetaCyc PYFLAVOXRE-RXN; KEGG R01196
Rhea entry RHEA:44140.
